NR5A1
Organism: Homo sapiens
Identifier: Q13285
Protein name: Steroidogenic factor 1

Regulation collected from pathway and interaction resources:
1. NR0B1 (Nuclear receptor subfamily 0 group B member 1) activates (majority of sources) or inhibits NR5A1 [HINT, HPRD, HuRI, InnateDB, IntAct, KEGG, KEGG-MEDICUS, Lit-BM-17, SIGNOR, SignaLink3, Wang; PMID 11459805, 11713202, 14963109, 25910212, 25416956, 32296183, 19237537, 12482977, 18988627, 21071413, 23331499]
2. CDK7 (Cyclin-dependent kinase 7) activates NR5A1 [HPRD, PhosphoSite, REACH, SIGNOR, Sparser, dbPTM, iPTMnet, phosphoELM; PMID 14596681, 15523052, 19995909, 17901130, 24232453, 26750456, 10230405, 19015234]
3. MAPK1 (Mitogen-activated protein kinase 1) activates NR5A1 [HPRD, HPRD-phos, PhosphoPoint, PhosphoSite, REACH, SIGNOR, Sparser, iPTMnet, phosphoELM; PMID 10230405, 14594453, 26005698]
4. NRIP1 (Nuclear receptor-interacting protein 1) inhibits NR5A1 [HINT, HPRD, Lit-BM-17, SPIKE, Wang; PMID 11459805, 12782406, 16189514]
5. AR (Androgen receptor) activates NR5A1 [CancerCellMap, Cui2007, HPRD, NetPath, SIGNOR, SignaLink3, Wang; PMID 11518799, 23331499]
6. CCNH+CDK7+ERCC2+ERCC3+GTF2H1+GTF2H2+GTF2H2C+2+GTF2H3+GTF2H4+GTF2H5+MNAT1 complex activates NR5A1 [SIGNOR; PMID 17901130]
7. CLK4 (Dual specificity protein kinase CLK4) activates NR5A1 [SIGNOR; PMID 35592512]
8. GTF2H1 (General transcription factor IIH subunit 1) acts on NR5A1 [SIGNOR; PMID 17901130]
9. PIAS1 (E3 SUMO-protein ligase PIAS1) acts on NR5A1 [HPRD, HPRD-phos; PMID 15192080]
10. PTEN (Phosphatidylinositol 3,4,5-trisphosphate 3-phosphatase and dual-specificity protein phosphatase PTEN) inhibits NR5A1 [SIGNOR; PMID 27838257]
11. ZNF653 (Zinc finger protein 653) inhibits NR5A1 [HPRD, Lit-BM-17, Wang; PMID 12920234]
12. Signalling regulators without a cited paper, each acts on NR5A1: EP300 [iPTMnet]
13. Signalling regulators without a cited paper, each activates NR5A1: HIPK2 [Cui2007, Wang]; PRKACA [KEGG]
14. Signalling regulators without a cited paper, each inhibits NR5A1: NR2F2, SMAD3, ZNF461 [Wang]
15. NR0B1 (Nuclear receptor subfamily 0 group B member 1) represses transcription of NR5A1 [ARACNe-GTEx, ExTRI, GEREDB, TRRUST, DoRothEA confidence A; PMID 10446902, 10965053, 11384875, 11796523, 11990799, 15879363, 20943815]
16. SOX9 (Transcription factor SOX-9) induces transcription of NR5A1 [TRRUST, DoRothEA confidence D; PMID 11875113, 24591553]
17. SP1 (Transcription factor Sp1) induces transcription of NR5A1 [GEREDB, TFactS, TRRUST, DoRothEA confidence D; PMID 12390883, 9013759]
18. USF2 (Upstream stimulatory factor 2) induces transcription of NR5A1 [ENCODE-distal, ExTRI, NTNU.Curated, TRRUST, DoRothEA confidence D; PMID 18165439, 21734262]
19. WT1 (Wilms tumor protein) represses transcription of NR5A1 [GEREDB, RegNetwork, TRED, TRRUST, DoRothEA confidence A; PMID 12130543, 19001523]
20. PBX1 (Pre-B-cell leukemia transcription factor 1) induces transcription of NR5A1 [Pavlidis2021; PMID 16705164]
21. PKNOX1 (Homeobox protein PKNOX1) induces transcription of NR5A1 [Pavlidis2021; PMID 16705164]
22. USF1 (Upstream stimulatory factor 1) induces transcription of NR5A1 [ENCODE-distal, ExTRI, NTNU.Curated; PMID 21734262]
23. Transcription factors without a cited paper, each regulates transcription of NR5A1: CEBPA [PAZAR, RegNetwork, TRED, DoRothEA confidence A]
24. Small molecules without a cited paper, each acts on NR5A1: 3009, 451668, 5743 [CancerDrugsDB]
25. Sumoylation at Lys119 by PIAS1 [HPRD; PMID 15192080]
26. Sumoylation at Lys194 by PIAS1 [HPRD; PMID 15192080]
27. Phosphorylation at Ser203 by CDK7 [HPRD, PhosphoSite, REACH, SIGNOR, Sparser, dbPTM, phosphoELM; PMID 17901130, 24232453, 26750456, 10230405, 19015234]; MAPK1 [HPRD, KEA, PhosphoSite, REACH, SIGNOR, Sparser, phosphoELM; PMID 10230405, 14594453, 26005698]; CCNH [SIGNOR; PMID 17901130]; GTF2H2C+2 [SIGNOR; PMID 17901130]; GTF2H3 [SIGNOR; PMID 17901130]; GTF2H2 [SIGNOR; PMID 17901130]; ERCC3 [SIGNOR; PMID 17901130]; GTF2H5 [SIGNOR; PMID 17901130]; GTF2H1 [SIGNOR; PMID 17901130]; GTF2H4 [SIGNOR; PMID 17901130]; MNAT1 [SIGNOR; PMID 17901130]; ERCC2 [SIGNOR; PMID 17901130]; CLK4 [SIGNOR; PMID 35592512]
28. Binding partners, no direction known: CPN1 [KEGG]; CRK [DOMINO, SPIKE; PMID 17474147]; CTNNB1 [CancerCellMap, HPRD, Lit-BM-17; PMID 12554773]; EDF1 [HPRD, SPIKE; PMID 10567391, 16189514]; EPS8 [Cui2007, Wang]; FYN [DOMINO, SPIKE; PMID 17474147]; JUN [HINT, HPRD; PMID 10478848, 24635384]; NCEH1 [KEGG]; NCK1 [DOMINO, IntAct, SPIKE; PMID 17474147, 39009827]; PIK3R1 [DOMINO, SPIKE; PMID 17474147]; PITX1 [HPRD, SPIKE; PMID 10369682, 16189514]; PNRC2 [HPRD, Lit-BM-17, SPIKE; PMID 11574675, 16189514]; SOX9 [HPRD, Lit-BM-17, SPIKE; PMID 9774680]; SP1 [HPRD, Lit-BM-17; PMID 10919277]; TRERF1 [HPRD, Lit-BM-17; PMID 12101186]

Intercellular roles and location: intracellular, receptor
NetPath pathways: Androgen receptor (AR)
SignaLink pathways: Nuclear hormone receptor